Drug: Umbralisib (USAN/INN)
KEGG drug D11322

## Properties
Formula: C31H24F3N5O3
Exact mass: 571.1831
Mol weight: 571.55

## Efficacy
Antineoplastic

## Targets
PIK3CD
CSNK1E

## Pathways of the targets
Inositol phosphate metabolism (hsa00562)
Chemokine signaling pathway (hsa04062)
FoxO signaling pathway (hsa04068)
Phosphatidylinositol signaling system (hsa04070)
PI3K-Akt signaling pathway (hsa04151)
Wnt signaling pathway (hsa04310)
Hedgehog signaling pathway (hsa04340)
B cell receptor signaling pathway (hsa04662)

## Class
Antineoplastic
DG03139  PI3K inhibitor

## Classification
Anatomical Therapeutic Chemical (ATC) classification > L ANTINEOPLASTIC AND IMMUNOMODULATING AGENTS > L01 ANTINEOPLASTIC AGENTS > L01E PROTEIN KINASE INHIBITORS > L01EX Other protein kinase inhibitors > L01EX25 Umbralisib
Drug groups > Antineoplastic > DG03139  PI3K inhibitor > DG02988  Umbralisib
Target-based classification of drugs > Protein kinases > Serine/threonine kinases > CK1 group > CSNK1E
Target-based classification of drugs > Enzymes > Transferases (EC2) > Phosphotransferase > PIK3CD

## Comment
Treatment of cancer and B-cell related disorders
ATC code: L01EX25
Chemical structure group: DG02988

## Cross-references
CAS: 1532533-67-7
PubChem: 384585300
